DLG2: pathway-derived functional interactions
Reactome functional interaction network. Organism: Homo sapiens.

- DLG2 acts on [catalysis] HRAS, KRAS, NRAS.
- DLG2 acts on and is acted on by [activation, catalysis] GRIA1, GRIA2.
- DLG2 acts on and is acted on by [activation] GRIA3, GRIA4.
- DLG2 is acted on by [catalysis] SRC.
- DLG2 is functionally linked, without direction, to [same complex, same reaction] CALM3.
- DLG2 is functionally linked, without direction, to [same complex, shared input] ACTN2, BEGAIN, CAMK2A, CAMK2B, CAMK2D, CAMK2G, DBNL, DLG4, DLGAP1, DLGAP2, DLGAP3, DLGAP4, GRIN1, GRIN2A, GRIN2B, GRIN2C, GRIN2D, GRM1, GRM5, HOMER1, HOMER2, HOMER3, LRRC7, NEFL, NLGN1, NLGN2, NLGN3, NLGN4X, NLGN4Y, NRXN1, NRXN2, NRXN3, PDLIM5, RASGRF1, RASGRF2, SHANK1, SHANK2, SHANK3, SIPA1L1.
- DLG2 is inhibited by (-) [inhibition] ERBB4, NRG1.